EC 4.2.1.122, tryptophan synthase (indole-salvaging) (SABIO-RK enzyme)
Other names: L-serine hydro-lyase [adding indole, L-tryptophan-forming]; tryptophan synthase beta2
Class: Lyases > Carbon-oxygen lyases > Hydro-lyases

Reactions measured:
- O-Phospho-L-serine + Indole <-> Phosphate + L-Tryptophan